YWHAB
Type: protein
Organism: Homo sapiens
Identifier: P31946
Protein name: 14-3-3 protein beta/alpha

Curated causal relations that act on it:
IKBKB (Inhibitor of nuclear factor kappa-B kinase subunit beta) down-regulates YWHAB by phosphorylation at Ser132 (GDYFRYLsEVASGDN).
  Evidence (PMID 16024783; Homo sapiens): We provide a mechanism for these observations through the phosphorylation of 14-3-3beta by ikkbeta and pkcdelta on serine residues ser132 and ser60, respectively, which interferes with its binding to ttp and hence the retention of ttp in the cytoplasm.

MAPK8 (Mitogen-activated protein kinase 8) down-regulates YWHAB by phosphorylation at Ser186 (FYYEILNsPEKACSL).
  Evidence (PMID 15696159; Homo sapiens): The c-jun n-terminal kinase (jnk) protein is activated in the cellular response to dna damage and phosphorylates 14-3-3 on ser 184 these results support a role for 14-3-3 proteins in inhibiting c-abl-mediated apoptosis by sequestering c-abl into the cytoplasm. these findings support a model in which jnk phosphorylation of 14-3-3 proteins induces dissociation of the c-abl_14-3-3 complex and thereby targeting of c-abl to the nucleus.

PRKCD (Protein kinase C delta type) down-regulates YWHAB by phosphorylation at Ser60 (VVGARRSsWRVISSI).
  Evidence (PMID 16024783; Homo sapiens): We provide a mechanism for these observations through the phosphorylation of 14-3-3 by ikk and pkc on serine residues ser132 and ser60, respectively, which interferes with its binding to ttp and hence the retention of ttp in the cytoplasm.

PRKCZ (Protein kinase C zeta type) down-regulates the activity of YWHAB by phosphorylation at Thr143 (SGDNKQTtVSNSQQA).
  Evidence (PMID 10620507; Chlorocebus aethiops, COS cell): Our results with the 14-3-3 mutants indirectly imply a new phosphorylation site, 130Ser (and to a lesser extent 141Thr), in 14-3-3b that regulates the association}dissociation of 14-3-3b and PKC-f.